The p38A involvement in colorectal cancer
p38α MAPK pathway: A key factor in colorectal cancer therapy and chemoresistance. Valentina Grossi, et al. World J Gastroenterol. 2014 Aug 7;20(29):9744-9758. PMC4123363, Figure 1

Schematic representation of the p38α involvement in colorectal cancer. A: p38α is involved in the regulation of key metabolic cascades in colorectal cancer (CRC), sustaining HIF1α protein expression and the transcription of HIF1α target genes, such as GLUT1, HK2, PKM2 and LDHA; B: p38α blockade causes a significant decrease in the intracellular levels of ATP, which correlates with a time-dependent reduction of HIF1α protein levels and the consequent decrease in HIF1α target gene expression and phospho-activation of AMPK. AMPK activity is required for the nuclear accumulation of FoxO3A and the subsequent activation of FoxO3A target genes involved in autophagy, metabolism, cell cycle arrest and cell death, leading to autophagic cell death in CRC in vitro and in vivo. PI3K/Akt and JNK kinases regulate the nuclear/cytoplasmic shuttling of FoxO3A protein by phosphorylation.
